Pathway figure: Quantifying dynamic range in red blood cell energetics: Evidence of progressive energy failure during storage
Paper: Quantifying dynamic range in red blood cell energetics: Evidence of progressive energy failure during storage. Stephen C. Rogers, et al. Transfusion. ;61(5):1586-1599. PMC8363157, F1

Caption: Red blood cell (RBC) metabolic regulation. (A) Glucose metabolism in RBCs proceeds through the Embden–Meyerhof pathway (EMP, orange arrows) and the hexose monophosphate pathway (HMP, green arrows). Both share glucose 6-phosphate (G6P) as their initial substrate. The HMP is the sole source of NADPH in RBCs and generates fructose 6-phosphate (F6P) or glyceraldehyde 3-phosphate (G3P), which rejoin the EMP prior to glyceraldehyde-3-phosphate dehydrogenase (G3PD/GAPDH), a key regulatory point. The EMP generates NADH (utilized by metHb reductase), as well as ATP (to drive ion pumps) and 2,3-DPG (which modulates hemoglobin p50). Hydrogen peroxide (H2O2) and superoxide radical anion (O2.−), the principal reactive oxygen species (ROS) generated/encountered by RBCs, are produced naturally by RBCs in the course of HbO2 cycling, are generated in storage, and are likely encountered in the circulation following transfusion. Extra-erythrocytic O2.− enters RBCs through Band3 (anion exchange protein 1, or AE-1), while H2O2 can directly cross the membrane. These ROS are ultimately reduced/disproportionated to water by the RBCs antioxidantmachinery. (B) RBC O2 content regulates relative glucose flux via the EMP/HMP. A reciprocal binding relationship exists between deoxy-Hb and key EMP enzymes (PFK, Aldo, G3PD/GAPDH, PK, and LDH) for the cytoplasmic domain of Band3 (cdB3). In oxygenated RBCs (at right), sequestration to cdB3 inactivates the EMP enzymes, resulting in HMP dominance and maximal NADPH generation. In deoxygenated RBCs (at left), deoxy-Hb binding to cdB3 disperses the EMP enzymes, activating the EMP and allowing G6P substrate competition – thereby constraining HMP flux and NADPH recycling. Abbreviations: CAT, catalase; GSH, glutathione (reduced); GSSG, glutathione disulfide (oxidized); GR, glutathione reductase; NADPH, nicotinamide adenine dinucleotide phosphate; PFK, phosphofructokinase; Aldo, aldolase; PK, pyruvate kinase; LDH, lactate dehydrogenase; G3PD, glyceraldehyde phosphate dehydrogenase; G6P, glucose 6-phosphate; F6P, fructose 6-phosphate; G3P, glyceraldehyde 3-phosphate [Color figure can be viewed at wileyonlinelibrary.com]
